ADK (Homo sapiens): relations recorded in Comparative Toxicogenomics Database
Gene-to-gene relations here were derived automatically, often by joining two papers through a shared chemical. They need not mean that one gene acts on the other.

ADK has its expression controlled by NOG [PMID 27188386].
ADK has its state changed by AQP7 [PMID 11972053, 32406909]; AQP9 [PMID 11972053, 19341753, 32406909]; AS3MT [PMID 28537708, 32406909]; CTSL [PMID 23968587, 32406909]; GSTO1 [PMID 16930657, 32406909]; OGA; PNP [PMID 12928150, 19248796, 32406909]; SLCO1B1 [PMID 16479312, 32406909].
ADK is affected by 17beta-estradiol [PMID 22574217]; 2-methylcholine [PMID 21179406]; 4,4'-sulfonyldiphenol [PMID 34186270]; Aflatoxin B2 alpha [PMID 30157460]; Arsenic Trioxide [PMID 25419056]; Bisphenol B [PMID 34186270]; CGP 52608 [PMID 28238834]; Lactic Acid [PMID 30851411]; N-Acetyl-S-(1,2-dichlorovinyl)-cysteine [PMID 16844155]; O-methyleugenol [PMID 32234424]; T-2 toxin [PMID 34581912]; aflatoxin B1 [PMID 20106945, 21641981, 30157460]; aristolochic acid A [PMID 33212167]; arsenite(3-) [PMID 32406909]; benzo[a]pyrene [PMID 19770486, 20106945, 21632981, 26238291, 32234424]; bisphenol A [PMID 25181051, 29275510, 31601247, 34186270, 34947998]; cadmium atom [PMID 31738976]; cadmium sulfate [PMID 18654764]; cinnamaldehyde [PMID 19524605]; cisplatin [PMID 19561079]; cobalt dichloride [PMID 18654764, 19376846]; copper(II) sulfate [PMID 19549813]; coumestrol [PMID 19167446]; diclofenac [PMID 19022234]; dicrotophos [PMID 28302478].
ADK is affected by diuron [PMID 35967413]; dorsomorphin [PMID 27188386]; enilconazole [PMID 32201337]; enzyme inhibitor [PMID 23301498]; ethyl methanesulfonate [PMID 23649840]; formaldehyde [PMID 23649840]; fulvestrant [PMID 31601247]; ivermectin [PMID 32959892]; lead(II) chloride [PMID 18654764]; menadione [PMID 20044591]; nickel atom [PMID 14575637]; protein kinase inhibitor [PMID 28003376]; quercitrin [PMID 25193878]; sodium dichromate [PMID 17685462]; temozolomide [PMID 31758290]; testosterone [PMID 33359661]; trichostatin A [PMID 14575637, 24935251]; valproic acid [PMID 23179753, 24383497, 25979313, 26272509, 27188386, 28001369]; vorinostat [PMID 20543569, 27188386].
ADK is in a complex with G3BP1; RORA.